beta-D-Man-(1->3)-GlcNAc-PP-Und (cpd47333) in ModelSEED biochemistry

formula C69H113NO17P2, charge -2, mass 1290.596; SMILES CC(=O)N[C@H]1[C@@H](OP(=O)([O-])OP(=O)([O-])OC/C=C(/C)CC/C=C(/C)CC/C=C(/C)CC/C=C(/C)CC/C=C(/C)CC/C=C(/C)CC/C=C(/C)CC/C=C(/C)CC/C=C(\C)CC/C=C(\C)CCC=C(C)C)O[C@H](CO)[C@@H](O)[C@@H]1O[C@@H]1O[C@H](CO)[C@@H](O)[C@H](O)[C@@H]1O; InChIKey WZXSCLOEBAZOTJ-PYZKDFQYSA-L

Synonyms: beta-D-mannopyranosyl-(1->3)-N-acetyl-alpha-D-glucosaminyl-diphospho-ditrans,octacis-undecaprenol

MetaCyc CPD-23756

Formed in:
- GDP-mannose + Undecaprenyl diphospho N-acetyl-glucosamine <=> GDP + H+ + beta-D-Man-(1->3)-GlcNAc-PP-Und (rxn59069)
Consumed in:
- GDP-mannose + beta-D-Man-(1->3)-GlcNAc-PP-Und <=> GDP + H+ + alpha-D-Man-(1->2)-beta-D-Man-(1->3)-GlcNAc-PP-undecaprenol (rxn57316)